Reaction: t-Butylhydroperoxide + o-Dianisidine <-> H2O + t-Butanol + Oxidized o-dianisidine (SABIO-RK)

Mycobacterium smegmatis: catalase-peroxidase (EC 1.11.1.21).
  t-Butylhydroperoxide + o-Dianisidine => H2O + t-Butanol + Oxidized o-dianisidine; rate law Ping Pong; pH 7, 25 °C; concentration(t-Butylhydroperoxide) 0.023 M, Km(o-Dianisidine) 0.00015 ± 2e-05 M, Vmax/Km(o-Dianisidine) 1.38e+05 ± 5000 M^-1 s^-1, Vmax 20 ± 2 s^-1
  o-Dianisidine + t-Butylhydroperoxide => H2O + Oxidized o-dianisidine + t-Butanol; rate law Competitive inhibition; pH 7, 25 °C; Ki(Azide) 0.0011 ± 0.0002 M, Km(o-Dianisidine) 0.00015 ± 2e-05 M, Vmax 20 ± 2 s^-1
  t-Butylhydroperoxide + o-Dianisidine => H2O + t-Butanol + Oxidized o-dianisidine; rate law Competitive inhibition; pH 7, 25 °C; Ki(KCN) 3e-06 ± 2e-07 M, Vmax 20 ± 2 s^-1
  o-Dianisidine + t-Butylhydroperoxide => H2O + t-Butanol + Oxidized o-dianisidine; rate law Competitive inhibition; pH 7, 25 °C; Vmax 20 ± 2 s^-1, concentration(Isoniazid) 0 to 2e-05 M, Ki(Isoniazid) 4.3e-06 ± 7e-07 M, Km(o-Dianisidine) 0.00015 ± 2e-05 M
  o-Dianisidine + t-Butylhydroperoxide => t-Butanol + Oxidized o-dianisidine + H2O; rate law Competitive inhibition; pH 7, 25 °C; Vmax 20 ± 2 s^-1, Ki(Nicotinic acid hydrazide) 5.3e-06 ± 1.5e-06 M, Km(o-Dianisidine) 0.00015 ± 2e-05 M
Mycobacterium tuberculosis: catalase-peroxidase (EC 1.11.1.21).
  o-Dianisidine + t-Butylhydroperoxide => Oxidized o-dianisidine + H2O + t-Butanol; rate law Ping Pong; pH 7, 25 °C; concentration(t-Butylhydroperoxide) 0.023 M, Vmax/Km(o-Dianisidine) 1.6e+04 M^-1 s^-1, Km(o-Dianisidine) 0.00014 ± 4e-05 M, Vmax 2.1 ± 0.6 s^-1